Organism: Mus musculus
Assembly: Heterotrimer

Components:
GTP (CHEBI:15996), 1 copy
Hras (GTPase HRas, UniProt Q61411), 2 copies
Sos1 (Son of sevenless homolog 1, UniProt Q62245), 1 copy

Evidence: biological system reconstruction evidence based on orthology evidence used in manual assertion (ECO:0005544)

Complex: GTPase Hras - Son of sevenless homolog 1 complex
Complex Portal accession: CPX-413
Also called: Rash-Sos1 complex

A RAS GTPase complex responsible for intracellular transduction of signals received through cell-surface receptor tyrosine kinases. Activated Hras.GTP promotes cell growth and survival. Ras and Sos1 allosterically activate each other: binding of inactive Hras.GDP to Sos1 stimulates Sos1 nucleotide exchange activity which in turn leads to Hras binding GTP in place of GDP.

Properties: Binding of nucleotide-free Hras occurs at the catalytic domain of Sos1. A second binding site located in a large cleft between the REM domain and the surface of the cdc25 domain is Hras.GTP specific.

Gene Ontology: GTPase activity (GO:0003924); guanyl-nucleotide exchange factor activity (GO:0005085); regulation of transcription from RNA polymerase II promoter (GO:0006357); Ras protein signal transduction (GO:0007265); regulation of cell proliferation (GO:0042127); GTPase complex (GO:1905360)